D-alanine biosynthesis in Salinispora arenicola (strain CNS-205)

Class: Amino-acid biosynthesis

Sub-pathway: D-alanine from L-alanine
Step 1 of 1: Alanine racemase, gene alr (Sare_4247), UniProt A8M4B3, EC 5.1.1.1
  L-alanine = D-alanine [RHEA:20249]
  Cofactors: pyridoxal 5'-phosphate
  Function: Catalyzes the interconversion of L-alanine and D-alanine. May also act on other amino acids.
  Evidence for the pathway: by sequence model
